A scheme depicting the perturbed anandamide pathway in mantle cell lymphoma
Cannabinoid receptors in mantle cell lymphoma. Agata M Wasik, et al. Cell Cycle. 2015;14(3):291-292. PMC4353235, Figure 1

A scheme depicting the perturbed anandamide pathway in mantle cell lymphoma. Red arrows show altered expression pattern in MCL, blue arrows show proposed effects. Altered expression of NAPE-PLD, an enzyme participating in anandamide synthesis from phospholipids, and FAAH, degrading anandamide, suggest accumulation of anandamide and together with overexpressed cannabinoid receptors, enhanced endocannabinoid signaling.

Automatic matches of the figure's words to Homo sapiens gene names (unchecked): NAPEPLD, THEMIS2, FAAH, CNR2
